MNXR184273: endo-1,4-beta-xylanase

Reaction: 1-4-beta-Xylan + H2O = 1-4-D-xylooligosaccharides
Not balanced or not checked.
Compounds:
- 1-4-beta-Xylan (MNXM338665; seedM:cpd21757), C20H32O17*2, charge 0, SMILES [*]O[C@@H]1OC[C@@H](O[C@@H]2OC[C@@H](O[C@@H]3OC[C@@H](O[C@@H]4OC[C@@H](O[*])[C@H](O)[C@H]4O)[C@H](O)[C@H]3O)[C@H](O)[C@H]2O)[C@H](O)[C@H]1O
- H2O (WATER; mnx:WATER), H2O, charge 0, SMILES [H]O[H]
- 1-4-D-xylooligosaccharides (MNXM739295; seedM:cpd21753), C20H32O17*2, charge 0, SMILES [*]O[C@@H]1OC[C@@H](O[C@@H]2OC[C@@H](O[C@@H]3OC[C@@H](O[C@@H]4OC[C@@H](O[*])[C@H](O)[C@H]4O)[C@H](O)[C@H]3O)[C@H](O)[C@H]2O)[C@H](O)[C@H]1O
EC numbers: 3.2.1.8 (endo-1,4-beta-xylanase)

The same reaction in each source database:
- ModelSEED rxn41846: H2O + 1-4-beta-Xylan = 1-4-D-xylooligosaccharides
